BAD: innate immunity interactions
Curated in InnateDB. Organism: Homo sapiens.

BAX and BAD physically associate with BCL2L1 (physical association; BAD DNA, BAX DNA). anti tag coimmunoprecipitation, epithelial cell, melanoma cell line, PMID 22705850
TP53 physically associates with BAD promoter (physical association; BAD DNA). chromatin immunoprecipitation assay, epithelial cell, cervical cancer cell line, PMID 24525822